AGGF1 (angiogenic factor with G patch and FHA domains 1)
Signalling relations curated in SPIKE. Organism: Homo sapiens.

Upstream: ATM regulates (effect not stated) AGGF1 by phosphorylation [Matsuoka 2007, PMID 17525332]
Interacts with: TNFSF12 (IP) [PMID 16189514]; SF3A2 [PMID 17332742]; CCDC85B (Y2H) [PMID 16189514]; BLOC1S6 (IP) [PMID 16189514]